Putative mechanisms underlying the neuroprotective effects of TGF‐B1 against AB‐induced neurodegeneration
TGF‐β1 Pathway as a New Target for Neuroprotection in Alzheimer's Disease. Filippo Caraci, et al. CNS Neurosci Ther. 2011 Aug;17(4):237-249. PMC6493850, F2

Putative mechanisms underlying the neuroprotective effects of TGF‐β1 against Aβ‐induced neurodegeneration. Aβ induces neuronal death via an early activation of cell cycle, and a late induction of DKK1 leading to an inhibition of the canonical Wnt pathway with ensuing activation of GSK‐3β. TGF‐β1 inhibits cell cycle activation and rescues the Wnt pathway via a direct activation of the PI3K pathway. Activation of the classical Smad‐dependent pathway leading to an enhanced expression of cyclin‐dependent kinase inhibitors (p21, p27) and cell cycle arrest is also shown (dotted). Whether this pathway may also contribute to the protective effect of TGF‐β1 against Aβ‐induced neurodegeneration is unknown.

Possible Homo sapiens genes, matched automatically to the figure's text: DKK1, LRP6, LRP5, GSK3B, CTNNB1
